Pathway figure: TLR-7/-8 signaling in dendritic cells
Paper: Complexities of Type I Interferon Biology: Lessons from LCMV. Tamara Suprunenko, et al. Viruses. 2019 Feb;11(2):172. PMC6409748, Figure 2
Candidate Homo sapiens genes, from OCR of the figure and alias matching: TLR7, IRAK1, TRAF6, IRF7, TRAF3, MYD88

Caption: TLR-7/-8 signaling in dendritic cells. LCMV ssRNA is detected by the endosomal TLRs; TLR7 and TLR8, expressed by conventional dendritic cells (cDCs) and plasmacytoid dendritic cells (pDCs). The association of MyD88 with the receptor results in the association of IRAK1 and IRAK4 through the death domains. Once phosphorylated the IRAK proteins dissociate from the receptor to associate with TRAF6. TRAF6 interacts directly and indirectly with a number of other proteins, including protein kinases such as TAK1. TAK1 can then triggers the activation of transcription factors such as AP-1 via the MAPK pathway or NF-κB through the canonical IKK complex. Upon their activation, the transcription factors translocate to the nucleus and induce production of inflammatory cytokines. In addition, pDCs utilize a unique pathway that allows for the rapid immediate-early production of type I interferons. Similar to above, MyD88 associates with the receptor and a complex including TRAF3, TRAF6, IRAK1, IRAK4 and IKKα is formed. IRAK1 and IKKα phosphorylate the transcription factor IRF7, resulting in its activation and subsequent production of type I interferon (IFN-I). Solid arrows indicate direct steps, dashed arrows indicate multiple steps/additional proteins involved.
